MNXR182564: Nucleoside-triphosphate diphosphatase

Reaction: diphosphate (MNXM11) + 3',5'-cyclic GMP (MNXM731192) = ATP (MNXM3) + H2O (WATER)
Not balanced or not checked.
Compounds:
- diphosphate (MNXM11; chebi:33019), HO7P2, charge -3, SMILES [H]OP(=O)([O-])OP(=O)([O-])[O-]
- 3',5'-cyclic GMP (MNXM731192; chebi:57746), C10H11N5O7P, charge -1, SMILES NC1=NC2=C(N=CN2[C@@H]2O[C@@H]3COP(=O)([O-])O[C@H]3[C@H]2O)C(=O)N1
- ATP (MNXM3; chebi:30616), C10H12N5O13P3, charge -4, SMILES NC1=NC=NC2=C1N=CN2[C@@H]1O[C@H](COP(=O)([O-])OP(=O)([O-])OP(=O)([O-])[O-])[C@@H](O)[C@H]1O
- H2O (WATER; mnx:WATER), H2O, charge 0, SMILES [H]O[H]
EC numbers: 3.6.1.19 (Transferred entry: 3.6.1.9)

The same reaction in each source database:
- ModelSEED rxn38854 (Nucleoside-triphosphate diphosphatase; 3.6.1.19-RXN.c.chlamyexp.ATP_CGMP; NTP diphosphatase; NTP pyrophosphatase; NTP pyrophosphohydrolase; Nucleoside-triphosphate pyrophosphatase; nucleoside-triphosphate pyrophosphohydrolase): H2O + ATP = PPi + 3 H+ + cGMP
